Doxycycline
Cavia porcellus, Comparative Toxicogenomics Database, MeSH D004318

Interactions in context:
- Doxycycline inhibits the reaction [Mustard Gas results in increased activity of MMP2 protein] (PMID 15778244)
- Doxycycline inhibits the reaction [Mustard Gas results in increased activity of MMP9 protein] (PMID 15778244)
